Organism: Homo sapiens
Source: DisGeNet, disease

Members (6):
- CFB, FAS, HLA-B, HLA-DPB1, MUSK, POMC

Category: Myasthenia Gravis, Ocular